# GTP-binding protein RHO1 (RHO1, UniProt P06780)

Organism: Saccharomyces cerevisiae S288C

## Function
Acts as a central regulator in the cell wall integrity signaling pathway, which is regulated by the cell cycle and in response to various types of cell wall stress. Integrates signals from different cell surface sensors, and activates a set of effectors, regulating processes including beta-glucan synthesis at the site of wall remodeling, gene expression related to cell wall biogenesis, organization of the actin cytoskeleton, and protein- and secretory vesicle-targeting to the growth site. Activates the protein kinase C (PKC1) MAP kinase cascade, the beta-1,3-glucan synthase (FKS1), the formin BNI1, the exocyst component SEC3 and the transcription factor SKN7. Alternates between an inactive form bound to GDP and an active form bound to GTP. Activated by the guanine nucleotide-exchange factors (GEFs) ROM1, ROM2 and TUS1, and inactivated by GTPase-activating proteins (GAPs) BAG7, BEM2, LRG1, and SAC7, and the Rho GDP-dissociation inhibitor RDI1. The different GAPs regulate RHO1 in a target-specific manner. - UniProt

## Regulation
RHO1 GDP-GTP exchange protein 1 activates (+) GTP-binding protein RHO1
RHO1 GDP-GTP exchange protein 2 activates (+) GTP-binding protein RHO1
Rho1 guanine nucleotide exchange factor TUS1 activates (+) GTP-binding protein RHO1
GTPase-activating protein BEM2/IPL2 inhibits (-) GTP-binding protein RHO1
GTPase-activating protein SAC7 inhibits (-) GTP-binding protein RHO1
GTP-binding protein RHO1 activates (+) Protein kinase C-like 1
GTP-binding protein RHO1 activates (+) Protein BNI1
GTP-binding protein RHO1 activates (+) BNI1-related protein 1